2,4-diacetylphloroglucinol hydrolase
KEGG ortholog K23519
Symbol: phlG
EC: 3.7.1.24

## Reactions catalysed
2,4-Diacetylphloroglucinol + H2O <=> 2-Acetylphloroglucinol + Acetate (R12392)

## Functional classification
KEGG Orthology (KO) > Not Included in Pathway or Brite > Unclassified: metabolism > Enzymes with EC numbers
Enzymes > 3. Hydrolases > 3.7  Acting on carbon-carbon bonds > 3.7.1  In ketonic substances > 3.7.1.24  2,4-diacetylphloroglucinol hydrolase

## References
He YX et al. Crystal structure and computational analyses provide insights into the catalytic mechanism of 2,4-diacetylphloroglucinol hydrolase PhlG from Pseudomonas fluorescens. J Biol Chem 285:4603-11 (2010) doi:10.1074/jbc.M109.044180
Zhang Z et al. Crystallization and preliminary X-ray diffraction analysis of a putative carbon-carbon bond hydrolase from Mycobacterium abscessus 103. Acta Crystallogr F Struct Biol Commun 71:239-42 (2015) doi:10.1107/S2053230X15001612
